EC 5.6.1.8: myosin ATPase (BRENDA) (part 3 of 3)
Reaction: ATP + H2O + myosin bound to actin filament at position n = ADP + phosphate + myosin bound to actin filament at position n+1

Heissler, S.M.; Liu, X.; Korn, E.D.; Sellers, J.R. Kinetic characterization of the ATPase and actin-activated ATPase activities of Acanthamoeba castellanii myosin-2 (2013), J. Biol. Chem., 288, 26709-26720.
Organisms: Acanthamoeba castellanii
Protein: P05659
Reaction and mechanism: ATP + H2O + myosin bound to actin filament at position n = ADP + phosphate + myosin bound to actin filament at position n+1 (the actin-activated release of inorganic phosphate from the acto myosin-ADP-phosphate complex is the rate-limiting step in the steady-state actomyosin ATPase cycle)
Natural substrates and products: ATP + H2O + myosin bound to actin filament at position n -> ADP + phosphate + myosin bound to actin filament at position n+1
Metals and ions: Mg2+ (required)
Activators (+): F-actin (efficiently activates the steady-state ATPase activity of wild-type enzyme about 94fold from a basal value)
KM: kinetics measurement by stopped-flow assays, steady-state ATPase activity, and kinetc analysis using wild-type and mutant enzymes, overview; 0.428 mM for ATP (wild-type S1 fragment, pH 7.0, 30°C, in presence of F-actin)
kcat: 0.77 s-1 for ATP (mutant S639D, pH 7.0, 30°C, in presence of F-actin); 1.85 s-1 for ATP (wild-type S1 fragment, pH 7.0, 30°C, in presence of F-actin); 4.68 s-1 for ATP (wild-type S1 fragment, pH 7.0, 30°C, hyperbolic fit)
Function: loop-2 of the catalytic motor domain of the heavy chain of Acanthamoeba castellanii myosin-2
Expression: down-regulated (phosphorylation of Ser639 in loop-2 of the catalytic motor domain of the heavy chain of Acanthamoeba castellanii myosin-2 and the phosphomimetic mutation S639D downregulate the actin-activated ATPase activity of both the full-length myosin and single-headed subfragment-1)
Post-translational modification: phosphoprotein (phosphorylation of Ser-639 in loop-2 of myosin-2 affects the processive behavior of myosin-2 filaments)
Variants: S639D (site-directed mutagenesis, a phosphomimetic mutation that affects the processive behavior of myosin-2 filaments)
pH optimum: 7 (assay at)
Temperature optimum: 30 °C (assay at)
Names used: myosin-2

Yamada, A.; Yoshio, M.; Oiwa, K. Myosin Mg-ATPase of molluscan muscles is slightly activated by F-actin under catch state in vitro (2013), J. Muscle Res. Cell Motil., 34, 115-123.
Organisms: Mytilus galloprovincialis
Natural substrates and products: ATP + H2O + myosin bound to actin filament at position n -> ADP + phosphate + myosin bound to actin filament at position n+1
Metals and ions: Ca2+ (activates the Mg-ATPase activity of myosin); Mg2+ (required)
Activators (+): F-actin (myosin Mg-ATPase of molluscan muscles is slightly activated by F-actin under catch state in vitro. At low Ca2+ concentration, Mg-ATPase is activated by F-actin only in the presence of dephosphorylated twitchin, a titin/connectinrelated giant protein, regulates interactions between actin and myosin filaments at low Ca2+ concentrations. When it is dephosphorylated, actin filaments tightly bind to myosin filaments, resulting in the catch state known as the state of high passive tension with very low energy consumption. In the absence of twitchin, F-actin does not bind to myosin filaments)
KM: steady-state Mg-ATPase activities of purified myosin, overview
Function: physiological function (myosin Mg-ATPase of molluscan muscles is slightly activated by F-actin under catch state in vitro. At low Ca2+ concentration, Mg-ATPase is activated by F-actin only in the presence of dephosphorylated twitchin, a titin/connectinrelated giant protein, regulates interactions between actin and myosin filaments at low Ca2+ concentrations. When it is dephosphorylated, actin filaments tightly bind to myosin filaments, resulting in the catch state known as the state of high passive tension with very low energy consumption. When twitchin is phosphorylated actin filaments detach from the myosin filaments, resulting in relaxation of the catch. In the absence of F-actin, twitchin and its phosphorylation state do not affect Mg-ATPase activities in any of the conditions tested. Determination of a molecular mechanism for the catch, where twitchin alone does not interact with the myosin catalytic motor domain but its complex with F-actin does, forming the bridge between actin and myosin filaments and the myosin slowly hydrolyzes Mg-ATP in the catch state. Regulation mechanism, overview)
Source tissue: smooth adductor muscle
pH optimum: 7 (assay at)
Temperature optimum: 25 °C (assay at)
Purification: native myosin from smooth adductor muscle
Names used: myosin Mg-ATPase

Matusovsky, O.S.; Shevchenko, U.V.; Matusovskaya, G.G.; Sobieszek, A.; Dobrzhanskaya, A.V.; Sheludko, N.S. Catch muscle myorod modulates ATPase activity of myosin in a phosphorylation-dependent way (2015), PLoS ONE, 10, e0125379.
Organisms: Crenomytilus grayanus, Oryctolagus cuniculus
Natural substrates and products: ATP + H2O + myosin bound to actin filament at position n -> ADP + phosphate + myosin bound to actin filament at position n+1 [Oryctolagus cuniculus, Crenomytilus grayanus]
Metals and ions: Mg2+ (required) [Oryctolagus cuniculus, Crenomytilus grayanus]
Activators (+): myorod (myorod is expressed exclusively in molluscan catch muscle and localizes on the surface of thick filaments together with twitchin and myosin. Myorod is an alternatively spliced product of themyosin heavy-chain gene that contains the C-terminal rod part of myosin and a unique N-terminal domain. Phosphorylation at the N-terminus of myorod potentiates the actin-activated Mg2+-ATPase activity of mussel myosin, no activation by unphosphorylated myorod. Actomyosin reconstitution from rabbit F-actin and mussel myosin in presence or absence of unphosphorylated or phosphorylated myorod is prepared in two modes, overview) [Crenomytilus grayanus]; myorod (myorod is expressed exclusively in molluscan catch muscle and localizes on the surface of thick filaments together with twitchin and myosin. Myorod is an alternatively spliced product of themyosin heavy-chain gene that contains the C-terminal rod part of myosin and a unique N-terminal domain. Phosphorylation at the N-terminus of myorod potentiates the actin-activated Mg2+-ATPase activity of rabbit myosin, no activation by unphosphorylated myorod. Actomyosin reconstitution from rabbit F-actin and rabbit myosin in presence or absence of unphosphorylated or phosphorylated myorod is prepared in two modes, overview) [Oryctolagus cuniculus]
Function: actomyosin reconstitution from rabbit F-actin and mussel myosin in presence or absence of unphosphorylated or phosphorylated myorod is prepared in two modes, overview [Crenomytilus grayanus]; actomyosin reconstitution from rabbit F-actin and rabbit myosin in presence or absence of unphosphorylated or phosphorylated myorod is prepared in two modes, overview [Oryctolagus cuniculus]
Source tissue: posterior adductor muscle [Crenomytilus grayanus]; skeletal muscle [Oryctolagus cuniculus]; smooth muscle [Crenomytilus grayanus]
pH optimum: 7.2 (assay at) [Oryctolagus cuniculus, Crenomytilus grayanus]
Temperature optimum: 25 °C (assay at) [Oryctolagus cuniculus, Crenomytilus grayanus]
Purification: native myosin and myorod from posterior adductor by ammonium sulfate fractionation, dialysis, and gel filtration [Crenomytilus grayanus]
Names used: actomyosin [Oryctolagus cuniculus, Crenomytilus grayanus]; myosin [Oryctolagus cuniculus, Crenomytilus grayanus]

Logvinova, D.S.; Markov, D.I.; Nikolaeva, O.P.; Sluchanko, N.N.; Ushakov, D.S.; Levitsky, D.I. Does interaction between the motor and regulatory domains of the myosin head occur during ATPase cycle? Evidence from thermal unfolding studies on myosin subfragment 1 (2015), PLoS ONE, 10, e0137517.
Organisms: Gallus gallus
Protein: P13538, MYL11 (P02609), P02604
Natural substrates and products: ATP + H2O + myosin bound to actin filament at position n -> ADP + phosphate + myosin bound to actin filament at position n+1; myosin head (myosin subfragment 1, S1) consists of two major structural domains, the motor (or catalytic) domain and the regulatory domain. Functioning of the myosin head as a molecular motor is believed to involve a rotation of the regulatory domain (lever arm) relative to the motor domain during the ATPase cycle. This rotation can be accompanied by an interaction between the motor domain and the C-terminus of the essential light chain associated with the regulatory domain. During rotation, the regulatory domain acts as a semi-rigid lever arm, which amplifies and transmits conformational changes occurring in the motor domain during ATP hydrolysis, the sliding velocity of actin filaments in the in vitro motility assay strongly depends on the length of the lever arm. The essential light chain associated with the regulatory domain may play a crucial role in the motor function of the myosin head, taking part in the overall stabilization of the S1 molecule during the ATPase cycle
Metals and ions: Mg2+ (required)
Function: formation of the ternary complexes S1-ADP-AlF4 - and S1-ADP-BeFx that mimic S1 ATPase intermediate states S1-ADP-Pi and S1-ATP, respectively, and analysis of the changes in thermal unfolding and the domain structure. Local conformational changes in the myosin ATPase site spread to the entire motor domain, resulting in global structural changes in the motor domain. destabilizing of the regulatory domain by removal of essential light chain or regulatory light chain (and especially of both) markedly reduces the sliding velocity of actin filaments without a significant loss in actin-activated ATPase activity of myosin. the essential light chain associated with the regulatory domain may play a crucial role in the motor function of the myosin head, taking part in the overall stabilization of the S1 molecule during the ATPase cycle. Proposed interactions between the C-terminal half of essential light chain and the motor domain of the myosin head; physiological function (the molecular mechanism of muscle contraction and many other events of biological motility is based on cyclic interaction of myosin heads with actin filaments coupled to myosin-catalyzed ATP hydrolysis. The myosin head or myosin subfragment 1 consists of two major structural domains, the N-terminal globular motor (or catalytic) domain and the C-terminal regulatory domain. The motor domain is responsible for ATP hydrolysis and actin binding, modeling, overview)
Source tissue: muscle
Subunits: domain structure of myosin head or myosin subfragment 1, S1
Thermal stability: thermal unfolding of myosin head or myosin subfragment 1, S1, thermally induced dissociation of leight chain 1 from the S1 heavy chain, overview
Crystal structure: analysis of structures of nucleotide-free chicken skeletal S1 (PDB entry 2MYS) and chicken gizzard S1 in the S1-ADP-BeFx complex (PDB entry 1BR4)

Mizui, T.; Sekino, Y.; Yamazaki, H.; Ishizuka, Y.; Takahashi, H.; Kojima, N.; Kojima, M.; Shirao, T. Myosin II ATPase activity mediates the long-term potentiation-induced exodus of stable F-actin bound by drebrin A from dendritic spines (2014), PLoS ONE, 9, e85367.
Organisms: Rattus norvegicus, Rattus norvegicus Wistar
Natural substrates and products: ATP + H2O + myosin bound to actin filament at position n -> ADP + phosphate + myosin bound to actin filament at position n+1 [Rattus norvegicus, Rattus norvegicus Wistar]
Metals and ions: Mg2+ (required) [Rattus norvegicus]
Activators (+): myosin II seems to be activated by a rapid actin-linked mechanism rather than slow myosin light chain phosphorylation [Rattus norvegicus]
Inhibitors (-): (S)-(2)-blebbistatin [Rattus norvegicus]
Function: physiological function (in drebrin A (DA-actin) from dendritic spines, DA-actin exodus is blocked by myosin II ATPase inhibitor, but is not blocked by myosin light chain kinase or Rho-associated kinase inhibitors, indicating that myosin II mediates the interaction between NMDA receptor activation and DA-actin exodus in long-term potentiation induction. Glutamate-induced DA-actin exodus is also dependent on myosin II ATPase activity. Myosin II seems to be activated by a rapid actin-linked mechanism rather than slow myosin light chain phosphorylation. The myosin-II mediated DA-actin exodus might be an initial event in LTP induction, triggering actin polymerization and spine enlargement) [Rattus norvegicus]
Source tissue: hippocampal cell line [Rattus norvegicus]; neuron [Rattus norvegicus]; spinal column [Rattus norvegicus]
Names used: myosin II ATPase [Rattus norvegicus]

Borovikov, Y.S.; Avrova, S.V.; Rysev, N.A.; Sirenko, V.V.; Simonyan, A.O.; Chernev, A.A.; Karpicheva, O.E.; Piers, A.; Redwood, C.S. Aberrant movement of beta-tropomyosin associated with congenital myopathy causes defective response of myosin heads and actin during the ATPase cycle (2015), Arch. Biochem. Biophys., 577-578, 11-23 .
Organisms: Oryctolagus cuniculus
Natural substrates and products: ATP + H2O + myosin bound to actin filament at position n -> ADP + phosphate + myosin bound to actin filament at position n+1
Activators (+): F-actin
Source tissue: muscle
Names used: myosin-ATPase

Kobayashi, M.; Ramirez, B.E.; Warren, C.M. Interplay of actin, ADP and Mg2+ interactions with striated muscle myosin Implications of their roles in ATPase (2019), Arch. Biochem. Biophys., 662, 101-110 .
Organisms: Oryctolagus cuniculus
Natural substrates and products: ATP + H2O + myosin bound to actin filament at position n -> ADP + phosphate + myosin bound to actin filament at position n+1
Activators (+): filamentous actinin (the enzyme is inhibited by increasing amount of free Mg2+ concentration above 1mM in the presence of filamentous actin, while in the absence of filamentous actinin the inhibitory effect on the enzyme activity is not observed above 1 mM free Mg2+)
Inhibitors (-): Mg2+
Source tissue: striated muscle cell
Names used: myosin S1 ATPase

Borovikov, Y.; Simonyan, A.; Karpicheva, O.; Avrova, S.; Rysev, N.; Sirenko, V.; Piers, A.; Redwood, C. The reason for a high Ca2+-sensitivity associated with Arg91Gly substitution in TPM2 gene is the abnormal behavior and high flexibility of tropomyosin during the ATPase cycle (2017), Biochem. Biophys. Res. Commun., 494, 681-686 .
Organisms: Oryctolagus cuniculus
Natural substrates and products: ATP + H2O + myosin bound to actin filament at position n -> ADP + phosphate + myosin bound to actin filament at position n+1
Activators (+): F-actin
Source tissue: skeletal muscle
Names used: myosin S1 ATPase

Ghashghaee, N.; Li, K.; Dong, W. Direct interaction between troponin and myosin enhances the ATPase activity of heavy meromyosin (2017), Biologia (Poland), 72, 702-708 .
Organisms: Oryctolagus cuniculus
Natural substrates and products: ATP + H2O + myosin bound to actin filament at position n -> ADP + phosphate + myosin bound to actin filament at position n+1
Metals and ions: Mg2+ (required)
Activators (+): actin; Troponin
Inhibitors (-): cardiac troponin I
Source tissue: skeletal muscle
Names used: heavy meromyosin ATPase; HMM ATPase; myosin MgATPase

Kiani, F.; Fischer, S. ATP-dependent interplay between local and global conformational changes in the myosin motor (2016), Cytoskeleton (Hoboken), 73, 643-651 .
Organisms: Homo sapiens
Natural substrates and products: ATP + H2O + myosin bound to actin filament at position n -> ADP + phosphate + myosin bound to actin filament at position n+1

Li, J.; Lu, Z.; He, J.; Chen, Q.; Wang, X.; Kang, L.; Li, X.D. Alternative exon-encoding regions of Locusta migratoria muscle myosin modulate the pH dependence of ATPase activity (2016), Insect Mol. Biol., 25, 689-700 .
Organisms: Locusta migratoria
Natural substrates and products: ATP + H2O + myosin bound to actin filament at position n -> ADP + phosphate + myosin bound to actin filament at position n+1
Activators (+): actin
Source tissue: muscle

Labyntseva, R.; Yavorovska, V.; Bevza, O.; Drapaylo, A.; Kalchenko, V.; Kosterin, S. Thiacalix[4]arenes remove the inhibitory effects of Zn cations on the myosin ATPase activity (2018), Nanoscale Res. Lett., 13, 224 .
Organisms: Sus scrofa
Natural substrates and products: ATP + H2O + myosin bound to actin filament at position n -> ADP + phosphate + myosin bound to actin filament at position n+1
Metals and ions: uterine myosin S1 ATPase activity does not depend on the concentration of Mg2+ in the presence of 5 mM Zn2+
Inhibitors (-): Zn2+ (about 60% residual activity at 5 mM Zn2+. Tetrahydroxythiacalix[4]arene-tetrasulfosphonate and tetrahydroxythiacalix[4]arene-tetraphosphonate restore myosin S1 ATPase activity to the control level in the presence of 5 mM Zn2+)
KM: 0.38 mM for ATP (in the presence of 5 mM Zn2+, at pH 7.2 and 37°C); 0.49 mM for ATP (in the absence of Zn2+, at pH 7.2 and 37°C)
Source tissue: myometrium; uterine smooth muscle; uterus
Names used: myosin S1 ATPase

Fujii, T.; Namba, K. Structure of actomyosin rigour complex at 5.2 A resolution and insights into the ATPase cycle mechanism (2017), Nat. Commun., 8, 13969 .
Organisms: Oryctolagus cuniculus
Natural substrates and products: ATP + H2O + myosin bound to actin filament at position n -> ADP + phosphate + myosin bound to actin filament at position n+1
Activators (+): actin
Source tissue: skeletal muscle
Names used: myosin II S1

Chung, C.S.; Mechas, C.; Campbell, K.S. Myocyte contractility can be maintained by storing cells with the myosin ATPase inhibitor 2,3 butanedione monoxime (2015), Physiol. Rep., 3, e12445 .
Organisms: Rattus norvegicus
Natural substrates and products: ATP + H2O + myosin bound to actin filament at position n -> ADP + phosphate + myosin bound to actin filament at position n+1
Metals and ions: Ca2+ (required)
Inhibitors (-): 2,3-butanedione monoxime; blebbistatin; N-benzyl 4-toluene sulfonamide
Source tissue: heart; myocyte

Szatmari, D.; Bugyi, B.; Ujfalusi, Z.; Grama, L.; Dudas, R.; Nyitrai, M. Cardiac leiomodin2 binds to the sides of actin filaments and regulates the ATPase activity of myosin (2017), PLoS ONE, 12, e0186288 .
Organisms: Rattus norvegicus
Natural substrates and products: ATP + H2O + myosin bound to actin filament at position n -> ADP + phosphate + myosin bound to actin filament at position n+1
Metals and ions: Mg2+ (required for activity)
Activators (+): actin; leiomodin2 (upon its interaction with the filaments leiomodin2 decreases the actin-activated Mg2+-ATPase activity of skeletal muscle myosin)
Source tissue: skeletal muscle
Names used: heavy meromyosin (truncated form of skeletal muscle myosin); HMM